ZNF33A (Homo sapiens): relations recorded in Comparative Toxicogenomics Database
Gene-to-gene relations here were derived automatically, often by joining two papers through a shared chemical. They need not mean that one gene acts on the other.

ZNF33A has its expression controlled by INS [PMID 28628672]; NOG [PMID 27188386].
ZNF33A is affected by 2,3,7,8-tetrachlorodibenzodioxine [PMID 22574217]; 3-isobutyl-1-methyl-7H-xanthine [PMID 28628672]; CGP 52608 [PMID 28238834]; Copper [PMID 20971185]; N(alpha)-methyl-L-tryptophan [PMID 31054353]; aflatoxin B1 [PMID 27153756]; aristolochic acid A [PMID 33212167]; bisphenol A [PMID 28628672]; bisphenol F [PMID 28628672]; caffeine [PMID 35688186]; dexamethasone [PMID 28628672]; dorsomorphin [PMID 27188386]; entinostat [PMID 27188386]; indometacin [PMID 28628672]; methylisothiazolinone [PMID 31629900]; paracetamol [PMID 21420995]; resorcinol [PMID 22623647]; sodium arsenite [PMID 22714537, 28595984]; sunitinib [PMID 31533062]; urethane [PMID 28818685]; valproic acid [PMID 19101580, 23179753, 24383497, 24935251, 25192806, 25979313 and 4 more].
ZNF33A is in a complex with RORA.